Organism: Thermus thermophilus (strain ATCC BAA-163 / DSM 7039 / HB27)

Sub-pathway: L-glutamate from L-proline
Step 1 of 2: Proline dehydrogenase, gene TT_C1214, UniProt Q72IB8, EC 1.5.5.2
  L-proline + a quinone = (S)-1-pyrroline-5-carboxylate + a quinol + H(+) [RHEA:23784] PMID:17344208, PMID:18426222
  Cofactors: FAD
  Regulation: Inhibited by L-tetrahydro-2-furoic acid (THFA), L-mandelate and L-lactate (PubMed:17344208). Inhibited by N-propargylglycine (PubMed:18426222).
  Function: Converts proline to 1-pyrroline-5-carboxylate in the first step of proline degradation (PubMed:17344208, PubMed:18426222). Has significant activity against O(2) producing superoxide during proline oxidation catalytic cycle (PubMed:17344208).
  Evidence for the pathway: curator inference (PMID:17344208)

Pathway: L-proline degradation into L-glutamate (amino-acid degradation) in Thermus thermophilus (strain ATCC BAA-163 / DSM 7039 / HB27).
